Organism: Homo sapiens
Source: CellTypist, cell subtype

Members (8):
- CTAG2, HPN, HUNK, KIAA0087, LST1, NMU, RBM24, SCN1B

Category: ILC precursor